MNXR133490: reaction in the MetaNetX namespace

Reaction: L-Alanyl-D-glutamyl-L-lysyl-D-alanine (MNXM164864) = L-lysine-D-alanine (MNXM168148) + L-alanyl-L-glutamate (MNXM4026)
Not balanced or not checked.

The same reaction in each source database:
- SABIO-RK 7807: L-Alanyl-D-glutamyl-L-lysyl-D-alanine = L-lysine-D-alanine + L-Alanyl-L-glutamate
